Transport, cytosol in Plasmodium berghei
Subsystem of iAM_Pb448, a genome-scale metabolic model of Plasmodium berghei. It holds 1 reaction.
The model file names no subsystems; reactions are grouped by the subsystem or pathway that their identifiers have in BiGG, VMH, KEGG or MetaCyc, so a group may be only a fragment of its pathway.

1. AHCYS transport (AHCYSt_c)
   S-Adenosyl-L-homocysteine [chloroplast] <=> S-Adenosyl-L-homocysteine [cytosol]